Phosphatidylethanolamine (S. typhimurium) (cpd29722) in ModelSEED biochemistry

BiGG pe2_ST

Formed in:
- H+ + 0.02 Phosphatidylserine (S. typhimurium) <=> CO2 + 0.02 Phosphatidylethanolamine (S. typhimurium) (rxn30520)
Consumed in:
- 2 ATP + 2 UDP-glucose + UDP-N-acetylglucosamine + 2 UDP-galactose + kdo2-lipid a + 3 ADP-L-glycero-D-manno-heptose + undecaprenyl phosphate-4-amino-4-deoxy-L-arabinose + 0.04 Phosphatidylethanolamine (S. typhimurium) <=> 5 ADP + 5 UDP + 9 H+ + di-trans,poly-cis-Undecaprenyl phosphate + 0.04 1,2 diacylglycerol (S. typhimurium) + lipopolysaccharide core in salmonella (rxn30492)
- H2O + 0.02 Phosphatidylethanolamine (S. typhimurium) <=> H+ + 0.69 Palmitate + 0.02 ocdca + 0.13 Myristic acid + 0.04 hexadecenoate + 0.03 octadecenoate + 0.03 octadecynoate + 0.02 acyl-glycerophosphoethanolamine (S. typhimurium) + 0.06 Octadecatetraenoic acid (n-C18:4) (rxn30518)